RHEA:24004: short-chain acyl-CoA dehydrogenase

Enzyme classification: EC 1.3.8.1, short-chain acyl-CoA dehydrogenase
Equation: butanoyl-CoA + oxidized [electron-transfer flavoprotein] + H(+) = (2E)-butenoyl-CoA + reduced [electron-transfer flavoprotein]
Participants:
- butanoyl-CoA [butyryl-CoA(4−)]: CHEBI:57371; formula C25H38N7O17P3S, charge -4; SMILES CCCC(=O)SCCNC(=O)CCNC(=O)[C@H](O)C(C)(C)COP(=O)([O-])OP(=O)([O-])OC[C@H]1O[C@@H](n2cnc3c(N)ncnc32)[C@H](O)[C@@H]1OP(=O)([O-])[O-]
- oxidized [electron-transfer flavoprotein]: GENERIC:10685; reactive part FAD (CHEBI:57692)
- H(+) [hydron]: CHEBI:15378; formula H, charge 1; SMILES [H+]
- (2E)-butenoyl-CoA [crotonoyl-CoA(4−)]: CHEBI:57332; formula C25H36N7O17P3S, charge -4; SMILES C/C=C/C(=O)SCCNC(=O)CCNC(=O)[C@H](O)C(C)(C)COP(=O)([O-])OP(=O)([O-])OC[C@H]1O[C@@H](n2cnc3c(N)ncnc32)[C@H](O)[C@@H]1OP(=O)([O-])[O-]
- reduced [electron-transfer flavoprotein]: GENERIC:10686; reactive part FADH2 (CHEBI:58307)
Reaction SMILES (left to right): CCCC(=O)SCCNC(=O)CCNC(=O)[C@H](O)C(C)(C)COP(=O)([O-])OP(=O)([O-])OC[C@H]1O[C@@H](N2C=NC3=C2N=CN=C3N)[C@H](O)[C@@H]1OP(=O)([O-])[O-].CC1=CC2=C(C=C1C)N(C[C@H](O)[C@H](O)[C@H](O)COP(=O)([O-])OP(=O)([O-])OC[C@H]1O[C@@H](N3C=NC4=C3N=CN=C4N)[C@H](O)[C@@H]1O)C1=NC(=O)[N-]C(=O)C1=N2.[H+]>>C/C=C/C(=O)SCCNC(=O)CCNC(=O)[C@H](O)C(C)(C)COP(=O)([O-])OP(=O)([O-])OC[C@H]1O[C@@H](N2C=NC3=C2N=CN=C3N)[C@H](O)[C@@H]1OP(=O)([O-])[O-].CC1=CC2=C(C=C1C)N(C[C@H](O)[C@H](O)[C@H](O)COP(=O)([O-])OP(=O)([O-])OC[C@H]1O[C@@H](N3C=NC4=C3N=CN=C4N)[C@H](O)[C@@H]1O)C1=C(N2)C(=O)NC(=O)N1
Status: approved, chemically balanced.
Gene Ontology function: GO:0016937 short-chain fatty acyl-CoA dehydrogenase activity
Cross-references: MetaCyc BUTYRYL-COA-DEHYDROGENASE-RXN; KEGG R01175
Specific form of: butanoyl-CoA + A = (2E)-butenoyl-CoA + AH2 (RHEA:25164); a short-chain 2,3-saturated fatty acyl-CoA + oxidized [electron-transfer flavoprotein] + H(+) = a short-chain (2E)-enoyl-CoA + reduced [electron-transfer flavoprotein] (RHEA:47196)

Enzymes curated in Swiss-Prot (22 proteins, 11 organisms):
- Bos taurus (Bovine): IVD, Isovaleryl-CoA dehydrogenase, mitochondrial (Q3SZI8; physiological direction left-to-right; by similarity); ACADS, Short-chain specific acyl-CoA dehydrogenase, mitochondrial (Q3ZBF6; physiological direction left-to-right; experimental; PMID:6712627); ACADSB, Short/branched chain specific acyl-CoA dehydrogenase, mitochondrial (Q5EAD4; physiological direction left-to-right; by similarity)
- Clostridium acetobutylicum (strain ATCC 824 / DSM 792 / JCM 1419 / IAM 19013 / LMG 5710 / NBRC 13948 / NRRL B-527 / VKM B-1787 / 2291 / W): bcd, Acyl-CoA dehydrogenase, short-chain specific (P52042; experimental; PMID:8655474)
- Homo sapiens (Human): ACADS, Short-chain specific acyl-CoA dehydrogenase, mitochondrial (P16219; physiological direction left-to-right; experimental; PMID:21237683, PMID:11134486); IVD, Isovaleryl-CoA dehydrogenase, mitochondrial (P26440; physiological direction left-to-right; experimental; PMID:7640268); ACADSB, Short/branched chain specific acyl-CoA dehydrogenase, mitochondrial (P45954; physiological direction left-to-right; experimental; PMID:21237683, PMID:7698750)
- Megasphaera elsdenii: Acyl-CoA dehydrogenase, short-chain specific (Q06319; experimental; PMID:8399220)
- Mycobacterium tuberculosis (strain ATCC 25618 / H37Rv): fadE5, Broad-specificity linear acyl-CoA dehydrogenase FadE5 (O53666; experimental; PMID:32601219)
- Mycolicibacterium smegmatis (strain ATCC 700084 / mc(2)155) (Mycobacterium smegmatis): fadE5, Broad-specificity linear acyl-CoA dehydrogenase FadE5 (Q3L887; experimental; PMID:32601219)
- Rattus norvegicus (Rat): Ivd, Isovaleryl-CoA dehydrogenase, mitochondrial (P12007; physiological direction left-to-right; by similarity); Acads, Short-chain specific acyl-CoA dehydrogenase, mitochondrial (P15651; physiological direction left-to-right; experimental; PMID:3968063); Acadsb, Short/branched chain specific acyl-CoA dehydrogenase, mitochondrial (P70584; physiological direction left-to-right; experimental; PMID:6874697, PMID:8660691)
- Syntrophomonas wolfei subsp. wolfei (strain DSM 2245B / Goettingen): Swol_2052, Butyryl-CoA dehydrogenase Swol_2052 (Q0AVA8; experimental; PMID:19648244); Swol_1933, Butyryl-CoA dehydrogenase Swol_1933 (Q0AVM4; experimental; PMID:19648244)
- Mus musculus (Mouse): Acads, Short-chain specific acyl-CoA dehydrogenase, mitochondrial (Q07417; physiological direction left-to-right; by similarity); Acadsb, Short/branched chain specific acyl-CoA dehydrogenase, mitochondrial (Q9DBL1; physiological direction left-to-right; by similarity); Ivd, Isovaleryl-CoA dehydrogenase, mitochondrial (Q9JHI5; physiological direction left-to-right; by similarity)
- Pongo abelii (Sumatran orangutan) (Pongo pygmaeus abelii): ACADS, Short-chain specific acyl-CoA dehydrogenase, mitochondrial (Q5RAS0; physiological direction left-to-right; by similarity); IVD, Isovaleryl-CoA dehydrogenase, mitochondrial (Q5RBD5; physiological direction left-to-right; by similarity); ACADSB, Short/branched chain specific acyl-CoA dehydrogenase, mitochondrial (Q5RF40; physiological direction left-to-right; by similarity)
- Sus scrofa (Pig): ACADS, Short-chain specific acyl-CoA dehydrogenase, mitochondrial (P79273; physiological direction left-to-right; by similarity)

Literature: PMID:7601336, PMID:13130521, PMID:13130522, PMID:21237683, PMID:6712627, PMID:7698750
